FRS2: pathway-derived functional interactions
Reactome functional interaction network. Organism: Homo sapiens.

- FRS2 acts on [activation, catalysis] HRAS, KRAS, NRAS, RAP1A.
- FRS2 acts on [activation, same complex, shared input] GRB2, PIK3CA, PIK3R1, SOS1.
- FRS2 acts on [activation] RAP1B.
- FRS2 acts on [catalysis, same complex, shared input] RPS27A, UBA52, UBB, UBC.
- FRS2 acts on [catalysis] AKT1, AKT2, AKT3, PRKCE, PRKCG, PRKCI, PRKCQ.
- FRS2 acts on and is acted on by [catalysis, same complex, shared input] FGF1, FGF10, FGF16, FGF17, FGF18, FGF19, FGF2, FGF20, FGF22, FGF23, FGF3, FGF4, FGF5, FGF6, FGF7, FGF8, FGF9, FGFR2, FGFR3, FGFR4, KLB.
- FRS2 inhibits (-) [inhibition, same complex, shared input] SPRY2.
- FRS2 is acted on by [activation, catalysis] MAPK1, MAPK3.
- FRS2 is acted on by [activation] IL1RAP, IL1RL1, IL33, IRAK1, IRAK4, MYD88, SRC, TRAF6.
- FRS2 is functionally linked, without direction, to [same complex, same reaction, shared input] BDNF, NTF4, NTRK2, PTPN11.
- FRS2 is functionally linked, without direction, to [same complex, shared input] ALK, ALKAL2, ARTN, CBL, CRK, CRKL, ELE1-RET, ERLIN2, FGFR1, GAB1, GAB2, GDNF, GFRA1, GFRA2, GFRA3, GFRA4, KL, NGF, NPM1, NRTN, NTRK1, PIK3CB, PLCG1, PSPN, RAPGEF1, RASA1, RET, RND1, RND2, SDC2, SHC1, SHC3, SOS2.
- FRS2 is functionally linked, without direction, to [same complex] PIK3R2.